6-Fluorocyclohexadiene-cis,cis-1,2-diol-1-carboxylate <=> 3-Fluorocatechol
KEGG reaction R08123

Equation:
6-Fluorocyclohexadiene-cis,cis-1,2-diol-1-carboxylate <=> 3-Fluorocatechol

Compounds:
  3-Fluorocatechol (C16472, C6H5FO2)
  6-Fluorocyclohexadiene-cis,cis-1,2-diol-1-carboxylate (C16481, C7H7FO4)

Substrate-product pairs:
  3-Fluorocatechol / 6-Fluorocyclohexadiene-cis,cis-1,2-diol-1-carboxylate (RC01327)

Pathways:
  Fluorobenzoate degradation (map00364)
  Microbial metabolism in diverse environments (map01120)
  Degradation of aromatic compounds (map01220)

Enzymes:
  (EC 1.3.1.-)
